RHEA:48968: iodide peroxidase

Enzyme classification: EC 1.11.1.8, iodide peroxidase
Equation: [thyroglobulin]-3-iodo-L-tyrosine + [thyroglobulin]-3,5-diiodo-L-tyrosine + H2O2 = [thyroglobulin]-3,3',5-triiodo-L-thyronine + [thyroglobulin]-dehydroalanine + 2 H2O
Left side:
- [thyroglobulin]-3-iodo-L-tyrosine: GENERIC:12275; reactive part 3-iodo-L-tyrosine residue (CHEBI:90870)
- [thyroglobulin]-3,5-diiodo-L-tyrosine: GENERIC:12276; reactive part 3,5-diiodo-L-tyrosine residue (CHEBI:90871)
- H2O2 [hydrogen peroxide]: CHEBI:16240; formula H2O2, charge 0; SMILES OO
Right side:
- [thyroglobulin]-3,3',5-triiodo-L-thyronine: GENERIC:12279; reactive part 3,3',5-triiodo-L-thyronine residue (CHEBI:90874)
- [thyroglobulin]-dehydroalanine: GENERIC:12278; reactive part dehydroalanine residue (CHEBI:90873)
- 2 x H2O [water]: CHEBI:15377; formula H2O, charge 0; SMILES O
Reaction SMILES (left to right): *N[C@@H](CC1=CC=C(O)C(I)=C1)C(*)=O.*N[C@@H](CC1=CC(I)=C(O)C(I)=C1)C(*)=O.[H]OO[H]>>*N[C@@H](CC1=CC(I)=C(OC2=CC=C(O)C(I)=C2)C(I)=C1)C(*)=O.*NC(=C)C(*)=O.[H]O[H].[H]O[H]
Status: approved, chemically balanced.
Gene Ontology function: GO:0004447 iodide peroxidase activity
Cross-references: MetaCyc RXN-10470; KEGG R08522

Enzymes curated in Swiss-Prot (5 proteins, 5 organisms):
- Sus scrofa (Pig): TPO, Thyroid peroxidase (P09933; experimental; PMID:12325367, PMID:2996435, PMID:7142155)
- Canis lupus familiaris (Dog) (Canis familiaris): TPO, Thyroid peroxidase (Q8HYB7; by similarity)
- Homo sapiens (Human): TPO, Thyroid peroxidase (P07202; by similarity)
- Mus musculus (Mouse): Tpo, Thyroid peroxidase (P35419; by similarity)
- Rattus norvegicus (Rat): Tpo, Thyroid peroxidase (P14650; by similarity)

Literature: PMID:7142155, PMID:8448141, PMID:16098474, PMID:6706930, PMID:7021557, PMID:8651700, PMID:2996435
